Cytochrome b (UniProt Q3S263, BMDBP01429)

Organism: Bos taurus
Type: enzyme
General function: Energy production and conversion
Specific function: Component of the ubiquinol-cytochrome c reductase complex (complex III or cytochrome b-c1 complex) that is part of the mitochondrial respiratory chain. The b-c1 complex mediates electron transfer from ubiquinol to cytochrome c. Contributes to the generation of a proton gradient across the mitochondrial membrane that is then used for ATP synthesis.

Associated metabolites:
Heme